Organism: Escherichia coli O9:H4 (strain HS)

Member: Glutarate 2-hydroxylase, gene glaH (EcHS_A2794), UniProt A8A3E0, EC 1.14.11.64
  glutarate + 2-oxoglutarate + O2 => (S)-2-hydroxyglutarate + succinate + CO2 [RHEA:13821]
  Cofactors: Fe(2+)
  Function: Acts as an alpha-ketoglutarate-dependent dioxygenase catalyzing hydroxylation of glutarate (GA) to L-2-hydroxyglutarate (L2HG). Functions in a L-lysine degradation pathway that proceeds via cadaverine, glutarate and L-2-hydroxyglutarate.
  Evidence for the pathway: by sequence model
Member: Gamma-aminobutyraldehyde dehydrogenase, gene patD (EcHS_A1528), UniProt A8A002, EC 1.2.1.19, 1.2.1.-
  4-aminobutanal + NAD(+) + H2O => 4-aminobutanoate + NADH + 2 H(+) [RHEA:19105]
  5-aminopentanal + NAD(+) + H2O => 5-aminopentanoate + NADH + 2 H(+) [RHEA:61632]
  Evidence for the pathway: by sequence model

Pathway: Amino-acid degradation in Escherichia coli O9:H4 (strain HS).
